BHLHE22 (basic helix-loop-helix family member e22)
Homo sapiens, CollecTRI

Content: signed transcription factor to target gene interactions collected from curated and text-mined resources

Repressed targets (1):
- PAX6 (paired box 6): ExTRI, GEREDB; PMID 12213201

Targets with no sign in the literature, counted as activated by default (1):
- INS (insulin): ExTRI; PMID 21285947
